MED21: innate immunity interactions
Curated in InnateDB. Organism: Homo sapiens.

THRB physically interacts with MED21 (physical interaction). pull down, PMID 15249124; affinity chromatography technology, PMID 15249124